Pathway: biotin biosynthesis
Organism: Parafrankia sp. (strain EAN1pec)

Class: Cofactor biosynthesis

Sub-pathway: biotin from 7,8-diaminononanoate
Step 1 of 2: ATP-dependent dethiobiotin synthetase BioD, gene bioD (Franean1_0968), UniProt A8L2N1, EC 6.3.3.3
  (7R,8S)-7,8-diammoniononanoate + CO2 + ATP = (4R,5S)-dethiobiotin + ADP + phosphate + 3 H(+) [RHEA:15805]
  Cofactors: Mg(2+)
  Location: Cytoplasm
  Function: Catalyzes a mechanistically unusual reaction, the ATP-dependent insertion of CO2 between the N7 and N8 nitrogen atoms of 7,8-diaminopelargonic acid (DAPA, also called 7,8-diammoniononanoate) to form a ureido ring.
  Evidence for the pathway: by sequence model
Step 2 of 2: Biotin synthase, gene bioB (Franean1_0967), UniProt A8L2N0, EC 2.8.1.6
  (4R,5S)-dethiobiotin + (sulfur carrier)-SH + 2 reduced [2Fe-2S]-[ferredoxin] + 2 S-adenosyl-L-methionine = (sulfur carrier)-H + biotin + 2 5'-deoxyadenosine + 2 L-methionine + 2 oxidized [2Fe-2S]-[ferredoxin] [RHEA:22060]
  Cofactors: [4Fe-4S] cluster, [2Fe-2S] cluster
  Function: Catalyzes the conversion of dethiobiotin (DTB) to biotin by the insertion of a sulfur atom into dethiobiotin via a radical-based mechanism.
  Evidence for the pathway: by sequence model
